hsa-miR-186
Organism: Homo sapiens
Identifier: MIMAT0000456

Regulation collected from pathway and interaction resources:
NR3C2 (Mineralocorticoid receptor) induces transcription of hsa-miR-186 [TransmiR; PMID 26082033]
RUNX3 (Runt-related transcription factor 3) induces transcription of hsa-miR-186 [TransmiR; PMID 28637025]